RHEA:63716: losartan + UDP-alpha-D-glucuronate = losartan-1-N-beta-D-glucuronide + UDP

Left side:
- losartan [losartan(1−)]: CHEBI:149504; formula C22H22ClN6O, charge -1; SMILES CCCCc1nc(Cl)c(CO)n1Cc1ccc(-c2ccccc2-c2nnn[n-]2)cc1
- UDP-alpha-D-glucuronate [UDP-α-D-glucuronate(3−)]: CHEBI:58052; formula C15H19N2O18P2, charge -3; SMILES O=C([O-])[C@H]1O[C@H](OP(=O)([O-])OP(=O)([O-])OC[C@H]2O[C@@H](n3ccc(=O)[nH]c3=O)[C@H](O)[C@@H]2O)[C@H](O)[C@@H](O)[C@@H]1O
Right side:
- losartan-1-N-beta-D-glucuronide [losartan-1-N-β-D-glucuronide(1−)]: CHEBI:149506; formula C28H30ClN6O7, charge -1; SMILES CCCCc1nc(Cl)c(CO)n1Cc1ccc(-c2ccccc2-c2nnnn2[C@@H]2O[C@H](C(=O)[O-])[C@@H](O)[C@H](O)[C@H]2O)cc1
- UDP [UDP(3−)]: CHEBI:58223; formula C9H11N2O12P2, charge -3; SMILES O=c1ccn([C@@H]2O[C@H](COP(=O)([O-])OP(=O)([O-])[O-])[C@@H](O)[C@H]2O)c(=O)[nH]1
Reaction SMILES (left to right): CCCCC1=NC(Cl)=C(CO)N1CC1=CC=C(C2=CC=CC=C2C2=NN=N[N-]2)C=C1.O=C1C=CN([C@@H]2O[C@H](COP(=O)([O-])OP(=O)([O-])O[C@H]3O[C@H](C(=O)[O-])[C@@H](O)[C@H](O)[C@H]3O)[C@@H](O)[C@H]2O)C(=O)N1>>CCCCC1=NC(Cl)=C(CO)N1CC1=CC=C(C2=CC=CC=C2C2=NN=NN2[C@@H]2O[C@H](C(=O)[O-])[C@@H](O)[C@H](O)[C@H]2O)C=C1.O=C1C=CN([C@@H]2O[C@H](COP(=O)([O-])OP(=O)([O-])[O-])[C@@H](O)[C@H]2O)C(=O)N1
Status: approved, chemically balanced.
Gene Ontology function: GO:0015020 glucuronosyltransferase activity
Specific form of: glucuronate acceptor + UDP-alpha-D-glucuronate = acceptor beta-D-glucuronoside + UDP + H(+) (RHEA:21032)

Literature: PMID:18674515
